germination protein M
KEGG ortholog K06298
Symbol: gerM

## Functional classification
KEGG Orthology (KO) > Not Included in Pathway or Brite > Unclassified: signaling and cellular processes > Cell growth

## Genes in model organisms
Bacillus subtilis subsp. subtilis 168: gerM

## Cross-references
COG: COG5401

## References
Rigden DJ and Galperin MY. Sequence analysis of GerM and SpoVS, uncharacterized bacterial 'sporulation' proteins with widespread phylogenetic distribution. Bioinformatics 24:1793-7 (2008) doi:10.1093/bioinformatics/btn314
Slynn GM et al. Molecular genetical and phenotypical analysis of the gerM spore germination gene of Bacillus subtilis 168. FEMS Microbiol Lett 121:315-20 (1994) PMID:7926687
